Pathway figure: Biosynthetic pathway leading from L-tyrosine (7) to (+)-maritidine (11)
Paper: The Chemical Synthesis of the Crinine and Haemanthamine Alkaloids: Biologically Active and Enantiomerically-Related Systems that Serve as Vehicles for Showcasing New Methodologies for Molecular Assembly . Nan Hu, et al. Molecules. 2021 Feb;26(3):765. PMC7867252, S1

Caption: The biosynthetic pathway leading from L-tyrosine (7) to (+)-maritidine (11).
